Pathway figure: PLAG-induced TXNIP and MMP-9 expression in breast cancer cells
Paper: 1-Palmitoyl-2-linoleoyl-3-acetyl-rac-glycerol ameliorates EGF-induced MMP-9 expression by promoting receptor desensitization in MDA-MB-231 cells. Kwang Hoon Yang, et al. Oncol Rep. 2020 Jul;44(1):241-251. PMC7254954, F7
Automatic matches of the figure's words to Homo sapiens gene names (unchecked): EGF, EGFR, TXNIP, CBL, EPS15

Caption: Model of PLAG-induced TXNIP and MMP-9 expression in breast cancer cells. PLAG, 1-palmitoyl-2-linoleoyl-3-acetyl-rac-glycerol; EGF, epidermal growth factor; EGFR, epidermal growth factor receptor; TXNIP, thioredoxin-interacting protein; MMP-9, matrix metalloproteinase 9; EPS15, EGFR pathway substrate 15.
